L-isoleucine biosynthesis in Dictyoglomus thermophilum (strain ATCC 35947 / DSM 3960 / H-6-12)

Class: Amino-acid biosynthesis

Sub-pathway: L-isoleucine from 2-oxobutanoate
Step 2 of 4: Ketol-acid reductoisomerase (NADP(+)), gene ilvC (DICTH_1062), UniProt B5YEF3, EC 1.1.1.86
  (2R)-2,3-dihydroxy-3-methylbutanoate + NADP(+) = (2S)-2-acetolactate + NADPH + H(+) [RHEA:22068]
  (2R,3R)-2,3-dihydroxy-3-methylpentanoate + NADP(+) = (S)-2-ethyl-2-hydroxy-3-oxobutanoate + NADPH + H(+) [RHEA:13493]
  Cofactors: Mg(2+)
  Function: Involved in the biosynthesis of branched-chain amino acids (BCAA). Catalyzes an alkyl-migration followed by a ketol-acid reduction of (S)-2-acetolactate (S2AL) to yield (R)-2,3-dihydroxy-isovalerate. In the isomerase reaction, S2AL is rearranged via a Mg-dependent methyl migration to produce 3-hydroxy-3-methyl-2-ketobutyrate (HMKB). In the reductase reaction, this 2-ketoacid undergoes a metal-dependent reduction by NADPH to yield (R)-2,3-dihydroxy-isovalerate.
  Evidence for the pathway: by sequence model
